Cdh5 (MGI:MGI:105057)
Organism: Mus musculus
Type: Gene Ontology causal activity model

Annotated activities:
- Cdh5 acts causally upstream of or within blood vessel maturation (results in maturation of venous system) [PMID 15855637]
- Cdh5 acts causally upstream of or within cell-cell adhesion [PMID 10508865]
- Cdh5 acts causally upstream of or within blood vessel maturation (results in maturation of arterial system) [PMID 15855637]
- Cdh5 acts causally upstream of or within negative regulation of cell population proliferation [PMID 15861137]
- Cdh5 has protein binding; input Ptprt [PMID 16973135]
- Cdh5 has protein binding; input Csk [PMID 15861137]
Other statements:
- Cdh5 (located in adherens junction) [PMID 19129494]
- Cdh5 (located in bicellular tight junction (part of artery; part of blood vessel endothelial cell)) [PMID 10508865]
- Cdh5 (located in bicellular tight junction (part of blood vessel; part of blood vessel endothelial cell)) [PMID 10508865]
- Cdh5 (located in bicellular tight junction (part of renal vasculature; part of blood vessel endothelial cell)) [PMID 10508865]
- Cdh5 (located in cell periphery) [PMID 16455951]
- Cdh5 (located in cell-cell junction (part of blood vessel endothelial cell; part of blood vessel endothelium)) [PMID 21884682]
- Cdh5 (located in cell-cell junction) [PMID 19151727]
- Cdh5 (located in external side of plasma membrane) [PMID 20711984]